EC 6.4.1.9: coenzyme F430 synthetase

Class: Ligases (EC 6.-.-.-) > Forming carbon-carbon bonds (EC 6.4.-.-) > Forming carbon-carbon bonds (EC 6.4.1.-)
Reaction catalysed:
- 15,17(3)-seco-F430-17(3)-acid + ATP = coenzyme F430 + ADP + phosphate
Rhea reactions: 15,17(3)-seco-F430-17(3)-acid + ATP = coenzyme F430 + ADP + phosphate (RHEA:52904)
Comments:
- The enzyme, studied from the methanogenic archaeon Methanosarcina acetivorans, catalyzes the last step in the biosynthesis of the nickel-containing tetrapyrrole cofactor coenzyme F430, which is required by EC 2.8.4.1.

Swiss-Prot proteins (3 in 3 organisms):
- Methanocaldococcus jannaschii (strain ATCC 43067 / DSM 2661 / JAL-1 / JCM 10045 / NBRC 100440) (Methanococcus jannaschii): cfbE (Q57706)
- Methanosarcina acetivorans (strain ATCC 35395 / DSM 2834 / JCM 12185 / C2A): cfbE (Q8TJZ6)
- Methanosarcina barkeri (strain Fusaro / DSM 804): cfbE (Q46FL3)
